EC 1.1.1.106: pantoate 4-dehydrogenase

Other names: Panthothenase
Class: Oxidoreductases (EC 1.-.-.-) > Acting on the CH-OH group of donors (EC 1.1.-.-) > With NAD(+) or NADP(+) as acceptor (EC 1.1.1.-)
Reaction catalysed:
- (R)-pantoate + NAD(+) = (R)-4-dehydropantoate + NADH + H(+)
Rhea reactions: (R)-pantoate + NAD(+) = (R)-4-dehydropantoate + NADH + H(+) (RHEA:23000)
